Streptomycin and intracellular calcium modulate the response of single guinea-pig ventricular myocytes to axial stretch
Streptomycin and intracellular calcium modulate the response of single guinea-pig ventricular myocytes to axial stretch. Alexandra Belus, et al. J Physiol. 2003 Jan 15;546(Pt 2):501-509. PMC2342506, F7

Upon stretch, activation of stretch-activated channels (SACs) and changes in diastolic and systolic myofilament Ca2+ sensitivity (δMyo.) lead to alterations in action potential configuration (δAPD) and intracellular Ca2+ (δ[Ca2+]i). There follows interaction between changes in electrical activity and [Ca2+]i because of the voltage dependence of some calcium-regulating mechanisms (e.g. the Na+-Ca2+ exchanger) and the Ca2+ dependence of certain ionic membrane currents (e.g. L-type calcium current, delayed rectifier K+ current and Na+-Ca2+ exchanger current). This pathway would be interrupted (-) by streptomycin by its action on SACs, by BAPTA via its action on [Ca2+]i and by action potential clamp (APclamp) via its stabilisation of action potential configuration.
